MNXR205667: reaction in the MetaNetX namespace

Reaction: GDP + (GlcNAc)2 (Man)4 (PP-Dol)1 = GDP-alpha-D-mannose + (GlcNAc)2 (Man)3 (PP-Dol)1
Not balanced or not checked.

The same reaction in each source database:
- VMH HMR_7269: GDP-alpha-D-mannose(2-) + (GlcNAc)2 (Man)3 (PP-Dol)1 => GDP + (GlcNAc)2 (Man)4 (PP-Dol)1
